HCFC2: innate immunity interactions
Curated in InnateDB. Organism: Homo sapiens.

- Complex of 12 interactors (physical association). anti tag coimmunoprecipitation, epithelial cell, embryonic kidney cell line, PMID 21903422